Transcription factor: TBX22 (T-box transcription factor 22)
Species: Homo sapiens
Database: CollecTRI
Content: signed transcription factor to target gene interactions collected from curated and text-mined resources

Repressed targets (3):
- DLX5 (distal-less homeobox 5): SIGNOR; PMID 20033915
- INS (insulin): ExTRI (sign from the factor's usual mode); PMID 15126625
- MSX2 (msh homeobox 2): SIGNOR; PMID 20033915
